adenosine 5'-monophosphate
Type: metabolite

Targets:
1. AMP kinase (activator, activation, non-selective; pEC50 4.2; human; PMID 16753576)
2. TRPM4 [TRPM4] (gating inhibitor, antagonist; pIC50 4.7; human; PMID 14758478)